EC 6.2.1.5, succinate---CoA ligase (ADP-forming) (SABIO-RK enzyme)
Other names: succinate:CoA ligase (ADP-forming); succinyl-CoA synthetase (ADP-forming); succinic thiokinase; succinate thiokinase; succinyl-CoA synthetase; succinyl coenzyme A synthetase (adenosine diphosphate-forming); succinyl coenzyme A synthetase; A-STK (adenin nucleotide-linked succinate thiokinase); STK; A-SCS
Class: Ligases > Forming carbon-sulfur bonds > Acid--thiol ligases

Reactions measured:
- ATP + Coenzyme A + Succinate <-> ADP + Phosphate + Succinyl-CoA
- ATP + Coenzyme A + Itaconate <-> ADP + Phosphate + Itaconyl-CoA